Organism: Mus musculus
Source: UbiBrowser, known E3 ligase substrates

Substrates (1):
- Peli1 (pellino 1): PMID 22199232

E3 family: SINGLE_OTHER
E3 ubiquitin ligase: Irak4 (interleukin-1 receptor-associated kinase 4)
